CRYBB2 (crystallin, beta B2)
Signalling relations curated in SPIKE. Organism: Homo sapiens.

Interacts with: CRYBA2 (Y2H) [PMID 17662718]; CRYAB [PMID 11700327]; CRYBB2 (Y2H) [PMID 16319073, 17662718]; CRYBB2 (Y2H) [PMID 16319073, 17662718]; CRYGC [PMID 11700327]; CRYBA4 (Y2H) [PMID 17662718]; CRYAA [PMID 11700327]; HSPB1 [PMID 11700327]